Candidate Homo sapiens genes, from OCR of the figure and alias matching: ATP8A2, ARSC2, STS, WDTC1, SFTPA1, SFTPA2

Caption: Schematic representation of main changes observed by Te (IV) exposure. The image represents a bacilli-like cell labelled well well-defined geometric shapes representing proteins listed in Table S2; red arrows represent negative effects on the cell and green arrows represent positive effects on the cell. Non-labelled undefined geometric blue or purple shapes represent generic cellular proteins. Outside the cell, large arrows represent the metabolic pathway with significant over/ down representation
Paper: Metabolic response of tellurite resistant Bacillus altitudinis strain 3W19 highlights the potential as a model organism for bioremediation. Pedro Farias, et al. Sci Rep. 2025;15(NA). PMC11994780, F6
Pathway figure: Main changes observed by Te (IV) exposure
